Glyoxylate and dicarboxylate metabolism in Komagataella pastoris
Subsystem of Torres2019 - Contextualized P. pastoris GSMM under glucose growth and various oxygenation levels (BioModels MODEL1910040001), a genome-scale metabolic model of Komagataella pastoris. It holds 6 reactions and 4 genes.

1. Isocitrate lyase, EC 4.1.3.1
   Isocitrate → Glyoxylate + Succinate  (peroxisome)
   Genes: COBRAProtein503 [PAS_chr1-4_0338] Closed in the default model.

2. formate dehydrogenase, EC 1.2.1.2
   NAD+ + Formate → CO2 + NADH  (cytosol)
   Genes: COBRAProtein768 [PAS_chr3_0932] or COBRAProtein769 [PAS_chr4_0593] Closed in the default model.

3. Isocitrate lyase, EC 4.1.3.1
   Isocitrate → Glyoxylate + Succinate  (cytosol)
   Genes: COBRAProtein503 [PAS_chr1-4_0338]

4. glycolaldehyde dehydrogenase, EC 1.2.1.21
   H2O + NAD+ + Glycolaldehyde → 2 H+ + NADH + Glycolate  (cytosol)

5. glycolate oxidase, EC 1.1.1.26
   NADP + Glycolate → H+ + NADPH + Glyoxylate  (cytosol)
   Genes: COBRAProtein769 [PAS_chr4_0593]

6. malate dehydrogenase, peroxisomal, EC 1.1.1.37
   NAD+ + L-Malate → Oxaloacetate + H+ + NADH  (peroxisome)
   Genes: COBRAProtein842 [PAS_chr4_0815] Closed in the default model.